Ccl25: innate immunity interactions
Curated in InnateDB. Organism: Mus musculus.

CCRL1 interacts with Ccl25 (physical association). competition binding, PMID 10706668; biochemical, PMID 10706668